A lipid-related gene of Caenorhabditis elegans (LIPID MAPS Proteome Database).

Similarity: Belongs to the AB hydrolase superfamily. Lipase family
Similarity: Belongs to the AB hydrolase superfamily. Lipase family. {ECO:0000256 PIRNR:PIRNR000862}.
GO function: hydrolase activity, acting on ester bonds (IEA)
GO process: lipid catabolic process (IEA)
Domains: Alpha/Beta hydrolase fold; Alpha/beta hydrolase fold-1; Lipase, eukaryotic; Partial AB-hydrolase lipase domain

Together, these records describe lipl-7, Protein LIPL-7 (Caenorhabditis elegans).